Pathway figure: Three pathways for methanogenesis
Paper: The Genome of M. acetivorans Reveals Extensive Metabolic and Physiological Diversity. James E. Galagan, et al. Genome Res. 2002 Apr;12(4):532-542. PMC187521, F1

Caption: Three pathways for methanogenesis. Methanogenesis is a form of anaerobic respiration using a variety of one-carbon (C-1) compounds or acetic acid as a terminal electron acceptor. All three pathways converge on the reduction of methyl-CoM to methane (CH4). Many methanogens can reduce CO2 to methane using electrons derived by oxidizing H2 (the hydrogenotrophic pathway, red arrows). Others can utilize C-1 compounds such as methanol or methylamines with one molecule of C-1 compound being oxidized to provide electrons for reducing three additional molecules to methane (the methylotrophic pathway, green arrows). Still other methanogens split acetate into a methyl group and an enzyme-bound CO, with the CO subsequently oxidized to provide electrons for the reduction of the methyl group to methane (the acetoclastic pathway, blue arrows). In all cases, an electrochemical gradient is generated for use in ATP synthesis. Most methanogens possess only one of the three methanogenic pathways. Methanosarcina species possess all three. CoM, coenzyme M; H4SPT, tetrahydrosarcinapterin; MF, methanofuran.
